# simple sugar transport system ATP-binding protein
KEGG ortholog K02056
Symbol: ABC.SS.A
EC: 7.5.2.-

[Functional classification]
- KEGG Orthology (KO) > Brite Hierarchies > Protein families: signaling and cellular processes > Transporters
- Transporters > ABC transporters, prokaryotic type > Saccharide, polyol, and lipid transporters > Putative simple sugar transporter

[Cross-references]
- COG: COG1129 COG3845
- GO: 0015407
- TC: 3.A.1.2
